2',3'-cGAMP + 2 H2O = GMP + AMP + 2 H(+)
Rhea reaction RHEA:58808

Left side:
- 2',3'-cGAMP [2'-3'-cGAMP(2−)]: CHEBI:143093; formula C20H22N10O13P2, charge -2; SMILES Nc1nc2c(ncn2[C@@H]2O[C@@H]3COP(=O)([O-])O[C@H]4[C@@H](O)[C@H](n5cnc6c(N)ncnc65)O[C@@H]4COP(=O)([O-])O[C@@H]2[C@@H]3O)c(=O)[nH]1
- 2 x H2O [water]: CHEBI:15377; formula H2O, charge 0; SMILES O
Right side:
- GMP [guanosine 5'-monophosphate(2−)]: CHEBI:58115; formula C10H12N5O8P, charge -2; SMILES Nc1nc2c(ncn2[C@@H]2O[C@H](COP(=O)([O-])[O-])[C@@H](O)[C@H]2O)c(=O)[nH]1
- AMP [adenosine 5'-monophosphate(2−)]: CHEBI:456215; formula C10H12N5O7P, charge -2; SMILES Nc1ncnc2c1ncn2[C@@H]1O[C@H](COP(=O)([O-])[O-])[C@@H](O)[C@H]1O
- 2 x H(+) [hydron]: CHEBI:15378; formula H, charge 1; SMILES [H+]
Reaction SMILES (left to right): NC1=NC2=C(/N=C\N2[C@@H]2O[C@@H]3COP(=O)([O-])O[C@H]4[C@@H](O)[C@H](N5/C=N\C6=C5N=CN=C6N)O[C@@H]4COP(=O)([O-])O[C@@H]2[C@@H]3O)C(=O)N1.[H]O[H].[H]O[H]>>NC1=NC2=C(N=CN2[C@@H]2O[C@H](COP(=O)([O-])[O-])[C@@H](O)[C@H]2O)C(=O)N1.NC1=NC=NC2=C1N=CN2[C@@H]1O[C@H](COP(=O)([O-])[O-])[C@@H](O)[C@H]1O.[H+].[H+]
Status: approved, chemically balanced.
Gene Ontology function: GO:0106177 cyclic-GMP-AMP hydrolase activity

Enzymes curated in Swiss-Prot (8 proteins, 5 organisms):
- Homo sapiens (Human): ENPP3, Ectonucleotide pyrophosphatase/phosphodiesterase family member 3 (O14638; physiological direction left-to-right; experimental; PMID:38749434); ENPP1, Ectonucleotide pyrophosphatase/phosphodiesterase family member 1 (P22413; physiological direction left-to-right; experimental; PMID:25344812, PMID:28011303)
- Mus musculus (Mouse): Enpp1, Ectonucleotide pyrophosphatase/phosphodiesterase family member 1 (P06802; physiological direction left-to-right; experimental; PMID:30356045); Enpp3, Ectonucleotide pyrophosphatase/phosphodiesterase family member 3 (Q6DYE8; physiological direction left-to-right; experimental; PMID:38749434)
- Bos taurus (Bovine): ENPP3, Ectonucleotide pyrophosphatase/phosphodiesterase family member 3 (P15396; physiological direction left-to-right; by similarity)
- Pongo abelii (Sumatran orangutan) (Pongo pygmaeus abelii): ENPP3, Ectonucleotide pyrophosphatase/phosphodiesterase family member 3 (Q5R5M5; physiological direction left-to-right; by similarity)
- Rattus norvegicus (Rat): Enpp3, Ectonucleotide pyrophosphatase/phosphodiesterase family member 3 (P97675; physiological direction left-to-right; by similarity); Enpp1, Ectonucleotide pyrophosphatase/phosphodiesterase family member 1 (Q924C3; physiological direction left-to-right; by similarity)

Literature: PMID:38749434, PMID:25344812, PMID:30356045
